Relations of Homo sapiens LINC01276 in Comparative Toxicogenomics Database, through Pathway Commons

LINC01276 is affected by benzo[e]pyrene [PMID 30157460]; cadmium atom [PMID 35301059]; methapyrilene [PMID 30157460].